MNXR122520: a NDP-glucose glucosyl-3-phosphoglycerate synthase

Reaction: (2R)-2-O-(alpha-D-glucopyranosyl)-3-phospho-glycerate (MNXM1033) + H(+) (MNXM1) + a nucleoside diphosphate (MNXM735701) = (2R)-3-phosphoglycerate (MNXM727604) + an NDP-alpha-D-glucose (MNXM741133)
Mass and charge balanced.
Compounds:
- (2R)-2-O-(alpha-D-glucopyranosyl)-3-phospho-glycerate (MNXM1033; chebi:62600), C9H14O12P, charge -3, SMILES O=C([O-])[C@@H](COP(=O)([O-])[O-])O[C@H]1O[C@H](CO)[C@@H](O)[C@H](O)[C@H]1O
- H(+) (MNXM1; mnx:PROTON), H, charge 1, SMILES [H+]
- a nucleoside diphosphate (MNXM735701; metacycM:Nucleoside-Diphosphates), C5H7O9P2*2, charge -3, SMILES [*][C@@H]1[C@H](O)[C@@H](COP(=O)([O-])OP(=O)([O-])[O-])O[C@H]1[*]
- (2R)-3-phosphoglycerate (MNXM727604; chebi:58272), C3H4O7P, charge -3, SMILES O=C([O-])[C@H](O)COP(=O)([O-])[O-]
- an NDP-alpha-D-glucose (MNXM741133; metacycM:NDP-alpha-D-glucoses), C11H18O14P2*2, charge -2, SMILES [*][C@@H]1[C@H](O)[C@@H](COP(=O)([O-])OP(=O)([O-])O[C@H]2O[C@H](CO)[C@@H](O)[C@H](O)[C@H]2O)O[C@H]1[*]
EC numbers: 2.4.1.266 (glucosyl-3-phosphoglycerate synthase)

The same reaction in each source database:
- MetaCyc RXN-8851 (a NDP-glucose glucosyl-3-phosphoglycerate synthase): an NDP-alpha-D-glucose + 3-phospho-D-glycerate = 2-O-(alpha-D-glucopyranosyl)-3-phospho-D-glycerate + a nucleoside diphosphate + H+
